Drug group: Ifetroban
KEGG drug group DG01350

[Class]
Anti-allergic agent
DG01517  Thromboxane A2 receptor antagonist

[Members]
D04500  Ifetroban (USAN/INN)
D04501  Ifetroban sodium (USAN)
